Target: mitogen-activated protein kinase kinase kinase kinase 4
Class: enzyme
Family: MSN subfamily
Genes: human MAP4K4; mouse Map4k4; rat Map4k4

Ligands:
1. PF06260933 (inhibitor, inhibition; pIC50 8.4; human; PMID 26617966, 29570292)
2. compound 21 [PMID: 23312943] (inhibitor, inhibition; pIC50 7.7; human; PMID 23312943)
3. compound 26 [PMID: 24673130] (inhibitor, inhibition; pIC50 7.8; human; PMID 24673130)
4. famlasertib (inhibitor, inhibition; pIC50 9.5; human; PMID 31676236)